EC 1.14.13.242, 3-hydroxy-2-methylpyridinecarboxylate dioxygenase (SABIO-RK enzyme)
Other names: methylhydroxypyridine carboxylate dioxygenase; 3-hydroxy-2-methylpyridine-5-carboxylate,NAD(P)H:oxygen oxidoreductase (decyclizing); methylhydroxypyridinecarboxylate oxidase; 2-methyl-3-hydroxypyridine 5-carboxylic acid dioxygenase; 3-hydroxy-3-methylpyridinecarboxylate dioxygenase [incorrect]
Class: Oxidoreductases > Acting on paired donors with incorporation of molecular oxygen > With NADH or NADPH as one donor, and incorporation of one atom of oxygen

Reactions measured:
- NADH + H+ + O2 + 3-Hydroxy-2-methylpyridine-5-carboxylate <-> NAD+ + 2-(Acetamidomethylene)succinate
- H+ + NADPH + O2 + 3-Hydroxy-2-methylpyridine-5-carboxylate <-> NADP+ + 2-(Acetamidomethylene)succinate
- NADH + H+ + O2 + 5-Hydroxynicotinic acid <-> NAD+ + 2-(Acetamido)succinate